Variant: SHOC2 mutation
KEGG variant 8036v1, Homo sapiens
Type: Gain of function
Gene: SHOC2  leucine-rich repeat protein SHOC-2 isoform 1

## Variations
mutations; OmimVar: 602775

## Networks
MAPK signaling (nt06526)
Cadherin signaling (nt06549)

## Diseases
Noonan-like syndrome with loose anagen hair (H02191)

## References
Pudewell S et al. Accessory proteins of the RAS-MAPK pathway: moving from the side line to the front line. Commun Biol 4:696 (2021) doi:10.1038/s42003-021-02149-3
Tartaglia M et al. The molecular genetics of RASopathies: An update on novel disease genes and new disorders. Am J Med Genet C Semin Med Genet 190:425-439 (2022) doi:10.1002/ajmg.c.32012
Riller Q and Rieux-Laucat F. RASopathies: From germline mutations to somatic and multigenic diseases. Biomed J 44:422-432 (2021) doi:10.1016/j.bj.2021.06.004
